enabled by irf6 Drer
GO-CAM causal activity model. Organism: Danio rerio.
Gene products: irf6

Activities:
1. activity of irf6 [mutant phenotype: PMID 32582293]
   part of: epidermis development [PMID 32582293]